Pathway figure: Different PPGL molecular subgroups with corresponding driver mutations and a proportion of hereditary disease in the respective cluster
Paper: New Perspectives on Pheochromocytoma and Paraganglioma: Toward a Molecular Classification. Joakim Crona, et al. Endocr Rev. 2017 Dec 1;38(6):489-515. PMC5716829, F1
Automatic matches of the figure's words to Homo sapiens gene names (unchecked): VHL, CSDE1, RET, NF1, SDHA, SDHC, FH, SDHD, SDHB, EPAS1, MAML3, MAX, HRAS, TMEM127, SDHAF2, MYC, MTOR

Caption: Different PPGL molecular subgroups with corresponding driver mutations and a proportion of hereditary disease in the respective cluster. TCA cycle–related mutations include SDHA, SDHB, SDHC, SDHD, SDHAF2, and FH genes. MYC, c-MYC induced pathways; MAPK, mitogen-activated protein kinase cascade; mTOR, the mammalian target of rapamycin pathway. Anatomic figure was adopted and modified from Lips et al. ().
